Organism: Homo sapiens
Source: DisGeNet, disease

Members (28):
BHMT, CCL2, CECR2, CSF2, CYP1A2, FOLR1, FOLR2, FUZ, GHRL, GLI3, GRHL3, IFNG, INS, MTHFD1, MTHFR, NAT2, NPY1R, PAX3, PRSS8, PYY, RRM1, SKI, SPINT2, TBXT, VANGL1, VANGL2, ZIC2, ZIC5

Category: Diastematomyelia